Pathway figure: LncRNAs in autophagy, apoptosis response, and inflammation of cells to bacterial invasion
Paper: Review on Long Non-Coding RNAs as Biomarkers and Potentially Therapeutic Targets for Bacterial Infections. Liqin Shi, et al. Curr Issues Mol Biol. 2024 Jul;46(7). PMC11276060, F3
Text mining of the figure suggests these Homo sapiens genes: LTA, EZH2, STAT4, MTOR, MEG3, MYD88, XIST, NLRP3

Caption: Regulation of lncRNAs in autophagy, apoptosis response, and inflammation of cells to bacterial invasion. (a) Regulation of lncRNAs in autophagy and apoptosis response. IFN-γ production is regulated by lncRNAs such as SORS1, CD244, or IFNG-AS1. iNOS production is positively regulated by linc-Cox2. LincRNA-EPS, PCED1B-AS1, and MEG3, which inhibit autophagy, are also dysregulated upon bacterial infections. (b) Regulation of lncRNAs in inflammatory pathway. T-cell receptors (TCR) sense extracellular LPS/LTA and activate NF-κB or type I IFN production through the myeloid differentiation primary response protein 88 (MyD88) pathway
